# Delta(24(24(1)))-sterol reductase (ERG4, YGL012W, UniProt P25340); also called C-24(28) sterol reductase, Sterol Delta(24(28))-reductase

Organism: Saccharomyces cerevisiae S288C
EC: 1.3.1.71
Location: Membrane; Multi-pass membrane protein
General function: Involved in delta24(24-1) sterol reductase activity
Specific function: Ergosterol + NADP(+) = ergosta- 5,7,22,24(24(1))-tetraen-3-beta-ol + NADPH

## Pathways
Cholesterol biosynthesis and metabolism CE(10:0) (PW002545); Cholesterol biosynthesis and metabolism CE(14:0) (PW002544); Steroid biosynthesis (PW002482); Steroid biosynthesis (ec00100)

## Reactions
ergosta-5,7,22,24(28)-tetraen-3beta-ol + hydron + NADPH => ergosterol + NADP
NADPH + hydron + ergosta-5,7,22,24(28)-tetraen-3beta-ol => NADP + ergosterol

## Metabolites
NADPH; NADP; ergosterol; ergosta-5,7,22,24(28)-tetraen-3beta-ol; hydron

## Gene Ontology
Component: cell part; membrane

## References
PMID 1882555, PMID 1882553, PMID 9169869, PMID 8125337, PMID 14562106, PMID 16847258